WDR77: innate immunity interactions
Curated in InnateDB. Organism: Homo sapiens.

- MYSM1 interacts with WDR77 (physical association). pull down, epithelial cell, embryonic kidney cell line, PMID 17707232; affinity chromatography technology, PMID 17707232
- PRR5 interacts with WDR77 (physical association). anti tag coimmunoprecipitation, kidney cell line, PMID 17461779
- WDR77 interacts with Mcm3ap (physical association). anti tag coimmunoprecipitation, fibroblast, kidney, PMID 19181385; tandem affinity purification, kidney cell line, PMID 19181385